A drug

Properties:
Formula: C19H15F3N2O3
Exact mass: 376.1035
Mol weight: 376.3292

Efficacy:
Antiviral

Targets:
orthopoxvirus VP37 protein

Metabolism:
Enzyme: UGT1A1, UGT1A4

Class:
Metabolizing enzyme substrate
DG02924  UGT substrate
DG03183  UGT1A1 substrate
DG03182  UGT1A4 substrate

This drug is Tecovirimat (USAN/INN).
KEGG drug D09390

Classification:
Anatomical Therapeutic Chemical (ATC) classification > J ANTIINFECTIVES FOR SYSTEMIC USE > J05 ANTIVIRALS FOR SYSTEMIC USE > J05A DIRECT ACTING ANTIVIRALS > J05AX Other antivirals > J05AX24 Tecovirimat
Drug groups > Metabolizing enzyme substrate > DG02924  UGT substrate > DG03183  UGT1A1 substrate > DG03049  Tecovirimat
Drug groups > Metabolizing enzyme substrate > DG02924  UGT substrate > DG03182  UGT1A4 substrate > DG03049  Tecovirimat
Antimicrobials > Antivirals > Entry, fusion or uncoating inhibitor > Herpesvirus glycoprotein
New drug approvals in the USA [br08319.html] > New molecular entities and new therapeutic biological products
New drug approvals in the USA, Europe and Japan [br08328.html] > Approval dates by FDA, EMA and PMDA
Drug metabolizing enzymes and transporters [br08309.html] > Drug metabolizing enzymes

Comment:
Treatment of smallpox
ATC code: J05AX24
Chemical structure group: DG03049
Product (DG03049): D11557<US>

Cross-references:
CAS: 869572-92-9
PubChem: 96026070
LigandBox: D09390
